Organism: Streptococcus pyogenes serotype M18 (strain MGAS8232)

Sub-pathway: GMP from guanine
Step 1 of 1: Hypoxanthine-guanine phosphoribosyltransferase, gene hpt (spyM18_0013), UniProt Q7CNQ9, EC 2.4.2.8
  hypoxanthine + 5-phospho-alpha-D-ribose 1-diphosphate => IMP + diphosphate [RHEA:17973]
  guanine + 5-phospho-alpha-D-ribose 1-diphosphate => GMP + diphosphate [RHEA:25424]
  Cofactors: Mg(2+)
  Location: Cytoplasm
  Evidence for the pathway: by similarity

Pathway: GMP biosynthesis via salvage pathway (purine metabolism) in Streptococcus pyogenes serotype M18 (strain MGAS8232).
